Progesterone receptor (gene PGR, UniProt P06401, HMDBP01681, locus 11q22-q23); also called Nuclear receptor subfamily 3 group C member 3, PR

Organism: Homo sapiens
Type: enzyme
Location: Cytoplasm; Isoform A:Nucleus
General function: Involved in sequence-specific DNA binding transcription factor activity
Specific function: Isoform A is inactive in stimulating c-Src/MAPK signaling on hormone stimulation
Domains: Hormone_recep (PF00104), zf-C4 (PF00105), Prog_receptor (PF02161)

Associated metabolites:
Medroxyprogesterone; Progesterone (PMID 17013809, 17015480, 17109827, 17138644, 17169175, 9506743); Etonogestrel (PMID 10601100, 11041225, 15063480, 11752352); Desogestrel (PMID 6645495, 7750284, 3139361, 10601100, 11041225, 11752352); Megestrol (PMID 19731987, 14687437, 16343217, 15086241, 19434889, 15595341, 9744490, 2982481, 11752352); Levonorgestrel (PMID 17531625, 16084894, 17484506, 17077229, 16157482, 11752352); Dydrogesterone (PMID 15128769, 6827166, 16045524, 8486204, 436795, 11752352); Fluticasone propionate (PMID 16507850, 12503693); Norethindrone (PMID 10494488, 15189034, 15261304, 16084894, 7711211, 11752352); Ethynodiol Diacetate (PMID 858280, 166800, 11752352); Mifepristone (PMID 10374120, 10682471, 10699595, 10806733, 11783365, 11752352); Norgestimate (PMID 1324557, 17107221, 7750291, 8384965, 11752352); Drospirenone (PMID 11024226, 16157482, 8922878, 17000933, 16291771, 15493951); Allylestrenol (PMID 17013809, 17015480, 17109827, 17138644, 17169175, 3928974); Norelgestromin (PMID 11499185, 19962254, 1324557, 17107221, 7750291, 8384965)

Gene Ontology:
Component: organelle; membrane-bounded organelle; intracellular membrane-bounded organelle; nucleus
Function: ion binding; steroid binding; sequence-specific dna binding; ligand-dependent nuclear receptor activity; steroid hormone receptor activity; sequence-specific dna binding transcription factor activity; zinc ion binding; transition metal ion binding; receptor activity; molecular transducer activity; signal transducer activity; nucleic acid binding; dna binding; lipid binding; binding; metal ion binding; cation binding
Process: regulation of gene expression; biological regulation; regulation of biological process; regulation of metabolic process; regulation of macromolecule metabolic process; regulation of transcription; regulation of transcription, dna-dependent

References:
PMID 18088087, PMID 12917342, PMID 2328727, PMID 3551956, PMID 18375150, PMID 11110801, PMID 7476977, PMID 8702648, PMID 9171245, PMID 10628747, PMID 10655479, PMID 15572662, PMID 15798179, PMID 16478993, PMID 17020914, PMID 17347654, PMID 17717077, PMID 17173941, PMID 18202149, PMID 9620806, PMID 15937332